Rtn4ip1 (MGI:MGI:2178759)
GO-CAM causal activity model. Organism: Mus musculus.

Other statements:
- Rtn4ip1 (located in mitochondrion (part of brain)) [PMID 14651853]
- Rtn4ip1 (located in mitochondrion (part of liver)) [PMID 14651853]
- Rtn4ip1 (located in mitochondrion (part of metanephros)) [PMID 14651853]
- Rtn4ip1 (located in mitochondrion) [PMID 18614015]